EC 3.2.1.17: lysozyme (BRENDA) (part 13 of 14)

Renaturation (continued):
- study on four mutants having different cavity volumes at low and neutral pH upto a pressure of 400 MPa. The pressure-denatured state at neutral pH is even more compact than at low pH, and the preferential filling of large cavities may be responsible for the compactness. Pressure denaturation is characteristically distinct from thermal or chemical denaturation; Tequatrovirus T4 [Ando 2008]
- study on guanidinium chloride-induced equilibrium unfolding of monomer and dimer at pH 2.0. Unfolding curves at 222 and 289 nm in lysozyme dimer lack coincidence, while lysozyme monomer shows a single cooperative transition. Kinetic parameters are calculated on basis of a two-state mechanism for monomer and a three-state mechanism for dimer. Zero length cross-linking can stabilize the intermediate; Gallus gallus [Maroufi 2008]
- the cell wall binding module is intrinsically unstable, and the ultimate folding and stabilization of the active, monomeric form of the enzyme relies on choline binding. Complex formation proceeds in a rather slow way, and all sites behave as equivalent; Streptococcus pneumoniae [Monterroso 2008]
- the refolding rate increases with an increase in concentration of protein disulfide isomerase. About 100% activity is recovered after 10 min initiation of the reaction at 0.062 mM protein disulfide isomerase, whereas several hours are needed for 100% activity recovery in absence of protein disulfide isomerase; Gallus gallus [Nohara 2007]
- thermodynamic analysis of unfolding in presence of GdnHCl; Gallus gallus [Moghadam 2011]
- unfolding and potential refolding analysis due to cold adaptation and heat treatment, differential scanning calorimetry. Recombinant SalG has a melting temperature of 36.8°C under thermal denaturation conditions and regains activity after returning to permissive (low) temperature. Refolding is dramatically reduced in solutions with high SalG concentrations, coupled with significant protein precipitation. Rapid and irreversible inactivation takes place during heating at high enzyme concentration; Salmo salar [Kyomuhendo 2010]
- using dialysis against 25 mM Tris (pH 7.0) containing 10 mM NaCl and 5% (v/v) glycerol; Bemisia tabaci [Wang 2018]
- when the thermal denaturation curves are analyzed in the absence of guanidine hydrochloride, the reversibility calculated is 76% for the wild-type enzyme, 80% for E73D, 80% for E73Q and 79% for E73A. In the presence of 0.5 M guanidine hydrochloride, the reversibility of the thermal unfolding for the wild type and mutant proteins is more than 95%; Struthio camelus [Kawamura 2006]

Application:
- adsorption studies are conducted to investigate the effects of shaking rate, temperature, and initial lysozyme concentration on the uptake rate of lysozyme by the NaY zeolite (immobilization support); Gallus gallus [Chang 2006]
- agriculture (Lys411H is the first lysozyme active against both Xanthomonas and Stenotrophomonas maltophilia. This suggests that Lys411 can be a candidate to be developed into a therapeutic agent for treating Stenotrophomonas maltophilia infections, in addition to the potential use in control of the plant diseases caused by Xanthomonas); Xanthomonas phage Xo411 [Lee 2006]
- analysis (cross-linking method for lysozyme and catalytic activity assay. Catalytic activity of lysozyme dimer is the same as monomer); Gallus gallus [Maroufi 2008]
- analysis (establishment of a precise fluorimetric assay for determination and characterisation of lysozyme activity immobilised in the initial in situ formed pellicle. For in situ pellicle formation, bovine enamel slabs were fixed on maxillary splints and carried by six subjects for different times on buccal and palatal sites. The mean immobilised activity over all samples amounted to 68.67 U/cm2. The enzyme activity exposed at the pellicles' surfaces increases in a time-dependant manner and shows a Michaelis-Menten kinetic. Chlorhexidine and black tea reduce lysozyme activity of the in situ pellicle significantly); Homo sapiens [Hannig 2009]
- analysis (kinetics of tertiary conformation of lysozyme adsorbed on 90 nm silica nanoparticles. A rapid initial unfolding, followed by a much slower refolding and subsequent unfolding is observed, with the extent of unfolding being higher at lower surface concentration, higher ionic strengths, higher 2,2,2-trifluoroethanol and dithiothreitol concentrations and at pH 9. alpha-Helix content is lower for adsorbed lysozyme compared to bulk with a corresponding increase in beta-sheet and random coil); Gallus gallus [Wu 2008]
- food industry (dry-heated hen egg white lysozyme simultaneously exhibits enhanced foaming properties and aggregation capacity. It may self-associate at the air/water interface, stabilizing air bubbles); Gallus gallus [Desfougeres 2008]
- food industry (due to increasing demands for natural food preservatives, lysozyme is increasingly important in food processing); Gallus gallus [Dang 2013]
- food industry (possible use of lysozyme as an anti-microbial agent during the winemaking process, the enzyme is covalently immobilized on two different micro-size magnetic particles, the tosyl-activated particles are more stable, overview. The insoluble lysozyme provides advantages over the soluble form, such as enabling reutilization of enzyme and an increase in stability, immobilization may impart stable antimicrobial capability to the surface of food packaging polymers and create a more suitable microenvironment for the enzyme. Treated food can be claimed additive-free following removal of immobilized lysozyme); Gallus gallus [Liburdi 2012]
- food industry (potential for the use of immobilized lysozyme as an antimicrobial component for antimicrobial packaging); Gallus gallus [Lian 2012]
- food industry (the LD50 value of lysozyme is 4530 mg/kg body weight. 90 days of marine low-temperature lysozyme treatment at three doses shows no significant difference on blood biochemistry and organ index in drug treatment groups compared to saline treatment group. Marine low-temperature lysozyme can be safely used at the dose of experiment applied in food industry and further clinical studies); Bacillus sp. (in: Bacteria) [Yan 2008]
- food industry (the enzyme is used as antimicrobial substance or indicator in fish, meat, dairy, fruits, vegetables and wines or serving as the active component integrated into food packaging systems as well as other active functions in the food matrix); Gallus gallus [Wu 2019]
- industry (immobilization of lysozyme to the surface of stainless steel as a new strategy to protect the surface against the growth of biofilms); Gallus gallus [Lopez-Jaramillo 2005]
- medicine (Hen egg white lysozyme amyloid fibrils cause extensive aggregation of human erythrocytes and lipid vesicles without any significant lysis. The membrane activity of lysozyme fibrils suggests that the interaction of lysozyme fibrils with cellular membranes could be a contributing factor under conditions of human lysozyme amyloidosis); Gallus gallus [Chaudhary 2009]
- medicine (by inhibiting Clostridium perfringens type A and its alpha-toxin production, hen egg white lysozyme shows potential for use in the treatment and prevention of necrotic enteritis and other Clostridium perfringens type A related animal diseases); Gallus gallus [Zhang 2006]
- medicine (establishment of a precise fluorimetric assay for determination and characterisation of lysozyme activity immobilised in the initial in situ formed pellicle. For in situ pellicle formation, bovine enamel slabs were fixed on maxillary splints and carried by six subjects for different times on buccal and palatal sites. The mean immobilised activity over all samples amounted to 68.67 U/cm2. The enzyme activity exposed at the pellicles' surfaces increases in a time-dependant manner and shows a Michaelis-Menten kinetic. Chlorhexidine and black tea reduce lysozyme activity of the in situ pellicle significantly); Homo sapiens [Hannig 2009]
- medicine (influence of carboxylic acid and ester groups at the end of poly lactic acid/poly (DL-lactide-co-glycolide) based polymer on the rate of release and biological activity of lysozyme as a model protein from in situ gel forming controlled release formulations); Gallus gallus [Chhabra 2007]
- medicine (the marine lysozyme is a potent antitumor molecule, which may inhibit tumor growth and inhibit angiogenesis. This lysozyme may have a therapeutic value in antitumor drug development); Bacillus sp. (in: Bacteria) [Ye 2008]
- medicine (the structure of gp144 might be useful for the development of new antibacterial reagents for preventing and treating Pseudomonas aeruginosa infections); Phikzvirus phiKZ [Fokine 2008]
- nutrition (Ply3626, which is highly specific towards Clostridium perfringens strains, might be useful for novel biocontrol measures in food, feed, and complex microbial communities, application as a novel biopreservative in food items such as raw chicken or turkey); Clostridium phage phi3626 [Zimmer 2002]
- nutrition (because of the capacity to withstand prolonged heat treatment the enzyme may be used in food conservation (hurdle technologies) against Gram-negative bacteria); Pseudomonas phage phiKMV [Lavigne 2004]
- nutrition (feeding of pigs with a diet of solid food and goat's milk of transgenic animals expressing human lysozyme results in fewer total coliforms and Escherichia coli in the ileum and in a greater duodenal width after infection with Escherichia coli. Control pigs receiving transgenic milk have fewer intraepithelial lymphocytes per micron of villi weight than animlas receiving control milk); Homo sapiens [Brundige 2008]
- synthesis (production of secreted recombinant human lysozyme by use of overexpression vector pPIC3.5k, carrying the strong promoter AOX1 of aldehyde oxidase 1, the HSA signal peptide, the enterokinase recognition motif, and the lysozyme gene. Mature protein is identical with native human lysozyme. It exhibits in vitro bacteriolytic activity against the Gram-positive bacterium Micrococcus lysodeikticus and the Gram-negative bacterium Escherichia coli); Homo sapiens [Xiong 2008]
- synthesis (the extracellular pH-sensitive glycosylation system can be used to obtain bioactive and surface functional neoglycoproteins); Gallus gallus [Manas 2006]

Names used:
- 1,4-beta-N-acetylmuramidase 1; Musca domestica [Cancado 2007]
- abLysI; Haliotis discus discus [Bathige 2013]
- AcmB; Lactococcus lactis [Huard 2003]
- ASTL; Amyda cartilaginea [Thammasirirak 2006]
- BA-lysozyme; Bufo gargarizans andrewsi [Zhao 2006]
- c-type lysozyme; Anopheles stephensi, Salmo salar, Scophthalmus maximus, Ginglymostoma cirratum [Dixit 2006, Myrnes 2013, Yu 2013, Hinds Vaughan 2013]
- CCLys-g; Ictalurus punctatus [Pridgeon 2013]
- CFL; Brassica oleracea [Nakimbugwe 2006b]
- chicken-type lysozyme; Salmo salar, Scophthalmus maximus [Myrnes 2013, Yu 2013]
- cLys3 (isoform); Harmonia axyridis [Beckert 2016]
- DEL-I (isoform); Anas platyrhynchos [Langley 2017]
- DEL-II (isoform); Anas platyrhynchos [Langley 2017, Langley 2018]
- DEL-III (isoform); Anas platyrhynchos [Langley 2017]
- destabilase-lysozyme; Hirudo medicinalis, Hirudo verbana, Hirudo orientalis [Baskova 2012, Kurdyumov 2015]
- EGL; Alopochen aegyptiaca [Kawamura 2012]
- Egyptian goose egg-white lysozyme; Alopochen aegyptiaca [Kawamura 2012]
- Egyptian goose lysozyme; Alopochen aegyptiaca [Kawamura 2012]
- endolysin; Streptococcus phage B30, Lactobacillus phage phigaY, Tequatrovirus T4 [Donovan 2006, Sugahara 2007, Boura 2017]
- EQL; Equus caballus [Permyakov 2006]
- equine lysozyme; Equus caballus [Casaite 2009]
- fOg44 endolysin; Oenococcus phage fOg44 [Nascimento 2008]
- g-lysozyme; Larimichthys crocea [Zheng 2006]
- g-type lysozyme; Salmo salar, Gadus morhua, Homo sapiens, Oncomelania hupensis [Kyomuhendo 2007, Helland 2009, Huang 2011, Zhang 2012, Myrnes 2013]
- GEWL; Anser sp. [Nakimbugwe 2006b]
- goose type lysozyme; Struthio camelus [Kawamura 2006]
- Goose-type lysozyme; Larimichthys crocea, Salmo salar, Azumapecten farreri, Homo sapiens, Oncomelania hupensis, Ictalurus punctatus, Physella acuta [Zheng 2006, Kyomuhendo 2007, Zhao 2007, Kyomuhendo 2010, Huang 2011, Zhang 2012, Myrnes 2013, Pridgeon 2013, Guo 2014]
- gp144; Phikzvirus phiKZ [Fokine 2008]
- gp36C; Pseudomonas phage phiKMV [Lavigne 2004]
- GSTL; Chelonia mydas [Thammasirirak 2006]
- HEWL; Gallus gallus [Park 2006, Nakimbugwe 2006b, Shashilov 2008]
- HLysG2; Homo sapiens [Huang 2011]
- hLYZ; Homo sapiens [Lamppa 2013]
- HLZ; Homo sapiens [Yang 2011]
- i-type lysozyme; Apostichopus japonicus, Hirudo medicinalis, Hirudo verbana, Hirudo orientalis, Meretrix lusoria, Haliotis discus discus [Cong 2009, Baskova 2012, Kuwano 2013, Bathige 2013]
- iLys; Apostichopus japonicus [Li 2018]
- iLys2 (isoform); Harmonia axyridis [Beckert 2016]
- invertebrate lysozyme; Hirudo medicinalis, Hirudo verbana, Hirudo orientalis [Baskova 2012]
- invertebrate type lysozyme; Haliotis discus discus [Bathige 2013]
- LAL; Lambdavirus lambda [Nakimbugwe 2006b]
- lambda lysozyme; Homo sapiens [Pham 2012]
- Lys-rich lysozyme 2; Musca domestica [Marana 2006]
- lysC; Penaeus penicillatus [Cai 2019]
- lysC (isoform); Bemisia tabaci, Acipenser dabryanus [Wang 2018, Zhang 2018]
- LYSC-1; Anopheles gambiae [Kajla 2010]
- LysG (isoform); Acipenser dabryanus [Zhang 2018]
- LysgaY; Lactobacillus phage phigaY [Sugahara 2007]
- LysGL; Larimichthys crocea [Zheng 2006]
- lysi1 (isoform); Bemisia tabaci [Wang 2018]
- lysi2 (isoform); Bemisia tabaci [Wang 2018]
- lysozym; Gallus gallus [Chakraborti 2010]
- Lysozyme; Gallus gallus, Bacillus anthracis, Ruditapes philippinarum, Penaeus merguiensis [Wang 2009b, Matsuoka 2009, Martinez-Fleites 2009, Van Herreweghe 2010, Zhao 2010, Raccosta 2010, Wolman 2010, da Silva Freitas 2010, Ganguli 2009, Subbaraman 2010, Mai 2009, Byrne 2010, Ansari 2010]
- lysozyme 1 (precursor); Musca domestica [Cancado 2007]
- lysozyme 1 precursor; Musca domestica [Marana 2006]
- lysozyme A; Meretrix lusoria [Kuwano 2013]
- lysozyme B; Meretrix lusoria [Kuwano 2013]
- lysozyme c; Musca domestica [Cancado 2007]
- lysozyme c-1; Anopheles gambiae [Kajla 2010]
- lysozyme g-like 2; Homo sapiens [Huang 2011]
- lysozyme SP0987; Streptococcus pneumoniae [Niu 2010]
- lysozyme-g; Ictalurus punctatus [Pridgeon 2013]
- LYZ; Gallus gallus [Liburdi 2012, Oliveira Silva 2015]
- LYZ2; Cristaria plicata [Dai 2015]
- M1L; Streptomyces globisporus [Nakimbugwe 2006b]
- Mdl1; Musca domestica [Cancado 2007, Cancado 2010]
- MdL2; Musca domestica [Cancado 2010]
- mlD-Ds1 (isoform); Hirudo medicinalis [Kurdyumov 2015]
- mlD-Ds2 (isoform); Hirudo medicinalis [Kurdyumov 2015]
- mlD-Ds3 (isoform); Hirudo medicinalis [Kurdyumov 2015]
- MLL-A; Meretrix lusoria [Kuwano 2013]
- MLL-B; Meretrix lusoria [Kuwano 2013]
- mucopeptide N-acetylmuramic acid hydrolase; Gallus gallus [Evran 2010]
- muramidase; Gadus morhua, Ruditapes philippinarum, Apostichopus japonicus, Homo sapiens, Gallus gallus, Schistocerca gregaria, Tequatrovirus T4 [Helland 2009, Zhao 2010, Cong 2009, Yang 2011, Wu 2019, Sheng 2016, Elmogy 2015, Boura 2017]
- mutanolysin; Streptomyces globisporus [Nakimbugwe 2006b]
- N-acetylglucosaminidase autolysin; Lactococcus lactis [Huard 2003]
- N-acetylmuramic hydrolase; Gallus gallus [Wu 2019]
- N-acetylmuramide glycanhydrolase; Gallus gallus [Sheng 2016]
- n-SalC; Salmo salar [Myrnes 2013]
- n-SalG; Salmo salar [Myrnes 2013]
- OEL; Struthio camelus [Kawamura 2006]
- OHLysG1; Oncomelania hupensis [Zhang 2012]
- OHLysG2; Oncomelania hupensis [Zhang 2012]
- OHLysG3; Oncomelania hupensis [Zhang 2012]
- PALysG; Physella acuta [Guo 2014]
- peptidoglycan n-acetylmuramic hydrolase; Gallus gallus [Liburdi 2012]
- phage-type like lysozyme; Ruditapes philippinarum [Ding 2014]
- phiKZ endolysin; Phikzvirus phiKZ [Fokine 2008]
- Ply3626 (endolysin of bacteriophage phi3626); Clostridium phage phi3626 [Zimmer 2002]
- SalG; Salmo salar [Kyomuhendo 2007, Kyomuhendo 2010]
- SjLys; Apostichopus japonicus [Cong 2009]
- SmLysC; Scophthalmus maximus [Yu 2013]
- SSTL A; Pelodiscus sinensis [Thammasirirak 2006]
- SSTL B; Pelodiscus sinensis [Thammasirirak 2006]

References:
[Zimmer 2002] Zimmer, M.; Vukov, N.; Scherer, S.; Loessner, M.J. The murein hydrolase of the bacteriophage phi3626 dual lysis system is active against all tested Clostridium perfringens strains (2002), Appl. Environ. Microbiol., 68, 5311-5317.
[Huard 2003] Huard, C.; Miranda, G.; Wessner, F.; Bolotin, A.; Hansen, J.; Foster, S.J.; Chapot-Chartier, M.P. Characterization of AcmB, an N-acetylglucosaminidase autolysin from Lactococcus lactis (2003), Microbiology, 149, 695-705.
[Lopez-Jaramillo 2005] Lopez-Jaramillo, F.J.; Perez-Banderas, F.; Hernandez-Mateo, F.; Santoyo-Gonzalez, F. Production, crystallization and X-ray characterization of chemically glycosylated hen egg-white lysozyme (2005), Acta Crystallogr. Sect. F, 61, 435-438.
[Lavigne 2004] Lavigne, R.; Briers, Y.; Hertveldt, K.; Robben, J.; Volckaert, G. Identification and characterization of a highly thermostable bacteriophage lysozyme (2004), Cell. Mol. Life Sci., 61, 2753-2759.
[Zhao 2006] Zhao, Y.; Jin, Y.; Lee, W.H.; Zhang, Y. Purification of a lysozyme from skin secretions of Bufo andrewsi (2006), Comp. Biochem. Physiol. C, 142, 46-52.
[Marana 2006] Marana, S.R.; Cancado, F.C.; Valerio, A.A.; Ferreira, C.; Terra, W.R.; Barbosa, J.A. Crystallization, data collection and phasing of two digestive lysozymes from Musca domestica (2006), Acta Crystallogr. Sect. F, 62, 750-752.
[Donovan 2006] Donovan, D.M.; Foster-Frey, J.; Dong, S.; Rousseau, G.M.; Moineau, S.; Pritchard, D.G. The cell lysis activity of the Streptococcus agalactiae bacteriophage B30 endolysin relies on the cysteine, histidine-dependent amidohydrolase/peptidase domain (2006), Appl. Environ. Microbiol., 72, 5108-5112.
[Ye 2008] Ye, J.; Wang, C.; Chen, X.; Guo, S.; Sun, M. Marine lysozyme from a marine bacterium that inhibits angiogenesis and tumor growth (2008), Appl. Microbiol. Biotechnol., 77, 1261-1267.
[Park 2006] Park, W.K.; Chung, J.W.; Kim, Y.K.; Chung, S.C.; Kho, H.S. Influences of animal mucins on lysozyme activity in solution and on hydroxyapatite surfaces (2006), Arch. Oral Biol., 51, 861-869.
[Zheng 2006] Zheng, Q.; Gong, T.; Sun, X.; Zhang, Z.R. Synthesis, characterization and in vitro evaluation of triptolide-lysozyme conjugate for renal targeting delivery of triptolide (2006), Arch. Pharm. Res., 29, 1164-1170.
[Kyomuhendo 2007] Kyomuhendo, P.; Myrnes, B.; Nilsen, I.W. A cold-active salmon goose-type lysozyme with high heat tolerance (2007), Cell. Mol. Life Sci., 64, 2841-2847.
[Thammasirirak 2006] Thammasirirak, S.; Ponkham, P.; Preecharram, S.; Khanchanuan, R.; Phonyothee, P.; Daduang, S.; Srisomsap, C.; Araki, T.; Svasti, J. Purification, characterization and comparison of reptile lysozymes (2006), Comp. Biochem. Physiol. C, 143, 209-217.
[Manas 2006] Manas, P.; Munoz, B.; Sanz, D.; Condon, S. Inactivation of lysozyme by ultrasonic waves under pressure at different temperatures (2006), Enzyme Microb. Technol., 39, 1177-1182.
[Yan 2008] Yan, C.L.; Ding, B.X.; Lan, X.M.; Guo, S.B.; Xie, Y.Y.; Wang, C.B. The toxicity study on marine low-temperature lysozyme (2008), Food Chem. Toxicol., 46, 604-609.
[Sugahara 2007] Sugahara, K.; Yokoi, K.J.; Nakamura, Y.; Nishino, T.; Yamakawa, A.; Taketo, A.; Kodaira, K. Mutational and biochemical analyses of the endolysin Lys(gaY) encoded by the Lactobacillus gasseri JCM 1131T phage phi gaY (2007), Gene, 404, 41-52.
[Dixit 2006] Dixit, R.; Dixit, S.; Gakhar, S. Identification and characterization of a new putative c-type lysozyme from malaria vector Anopheles stephensi (2006), Indian J. Biochem. Biophys., 43, 15-19.
[Nakimbugwe 2006b] Nakimbugwe, D.; Masschalck, B.; Atanassova, M.; Zewdie-Bosuener, A.; Michiels, C.W. Comparison of bactericidal activity of six lysozymes at atmospheric pressure and under high hydrostatic pressure (2006), Int. J. Food Microbiol., 108, 355-363.
[Chhabra 2007] Chhabra, S.; Sachdeva, V.; Singh, S. Influence of end groups on in vitro release and biological activity of lysozyme from a phase-sensitive smart polymer-based in situ gel forming controlled release drug delivery system (2007), Int. J. Pharm., 342, 72-77.
[Shashilov 2008] Shashilov, V.A.; Lednev, I.K. 2D Correlation deep UV resonance Raman spectroscopy of early events of lysozyme fibrillation: kinetic mechanism and potential interpretation pitfalls (2008), J. Am. Chem. Soc., 130, 309-317.
[Nascimento 2008] Nascimento, J.G.; Guerreiro-Pereira, M.C.; Costa, S.F.; Sao-Jose, C.; Santos, M.A. Nisin-triggered activity of Lys44, the secreted endolysin from Oenococcus oeni phage fOg44 (2008), J. Bacteriol., 190, 457-461.
[Kawamura 2006] Kawamura, S.; Ohno, K.; Ohkuma, M.; Chijiiwa, Y.; Torikata, T. Experimental verification of the crucial roles of Glu73 in the catalytic activity and structural stability of goose type lysozyme (2006), J. Biochem., 140, 75-85.
[Nohara 2007] Nohara, D.; Hizikata, H.; Asami, O. Enhancement of the activity of renatured lysozyme by protein disulfide isomerase (2007), J. Biosci. Bioeng., 104, 235-237.
[Cancado 2007] Cancado, F.C.; Valerio, A.A.; Marana, S.R.; Barbosa, J.A. The crystal structure of a lysozyme c from housefly Musca domestica, the first structure of a digestive lysozyme (2007), J. Struct. Biol., 160, 83-92.
[Zhang 2006] Zhang, G.; Darius, S.; Smith, S.R.; Ritchie, S.J. In vitro inhibitory effect of hen egg white lysozyme on Clostridium perfringens type A associated with broiler necrotic enteritis and its alpha-toxin production (2006), Lett. Appl. Microbiol., 42, 138-143.
[Zhao 2007] Zhao, J.; Song, L.; Li, C.; Zou, H.; Ni, D.; Wang, W.; Xu, W. Molecular cloning of an invertebrate goose-type lysozyme gene from Chlamys farreri, and lytic activity of the recombinant protein (2007), Mol. Immunol., 44, 1198-1208.
[Chang 2006] Chang, Y.; Chu, L.; Tsai, J.; Chiu, S. Kinetic study of immobilized lysozyme on the extrudate-shaped NaY zeolite (2006), Process Biochem., 41, 1864-1874.
[Lee 2006] Lee, C.N.; Lin, J.W.; Chow, T.Y.; Tseng, Y.H.; Weng, S.F. A novel lysozyme from Xanthomonas oryzae phage varphiXo411 active against Xanthomonas and Stenotrophomonas (2006), Protein Expr. Purif., 50, 229-237.
[Permyakov 2006] Permyakov, S.E.; Khokhlova, T.I.; Nazipova, A.A.; Zhadan, A.P.; Morozova-Roche, L.A.; Permyakov, E.A. Calcium-binding and temperature induced transitions in equine lysozyme: new insights from the pCa-temperature "phase diagrams" (2006), Proteins, 65, 984-998.
[Fokine 2008] Fokine, A.; Miroshnikov, K.A.; Shneider, M.M.; Mesyanzhinov, V.V.; Rossmann, M.G. Structure of the bacteriophage phi KZ lytic transglycosylase gp144 (2008), J. Biol. Chem., 283, 7242-7250.
[Ando 2008] Ando, N.; Barstow, B.; Baase, W.A.; Fields, A.; Matthews, B.W.; Gruner, S.M. Structural and thermodynamic characterization of T4 lysozyme mutants and the contribution of internal cavities to pressure denaturation (2008), Biochemistry, 47, 11097-11109.
[Maroufi 2008] Maroufi, B.; Ranjbar, B.; Khajeh, K.; Naderi-Manesh, H.; Yaghoubi, H. Structural studies of hen egg-white lysozyme dimer: comparison with monomer (2008), Biochim. Biophys. Acta, 1784, 1043-1049.
[Wu 2008] Wu, X.; Narsimhan, G. Effect of surface concentration on secondary and tertiary conformational changes of lysozyme adsorbed on silica nanoparticles (2008), Biochim. Biophys. Acta, 1784, 1694-1701.
[Xiong 2008] Xiong, R.; Chen, J.; Chen, J. Secreted expression of human lysozyme in the yeast Pichia pastoris under the direction of the signal peptide from human serum albumin (2008), Biotechnol. Appl. Biochem., 51, 129-134.
[Hannig 2009] Hannig, C.; Spitzmueller, B.; Hannig, M. Characterisation of lysozyme activity in the in situ pellicle using a fluorimetric assay (2009), Clin. Oral Investig., 13, 15-21.
[Desfougeres 2008] Desfougeres, Y.; Lechevalier, V.; Pezennec, S.; Artzner, F.; Nau, F. Dry-heating makes hen egg white lysozyme an efficient foaming agent and enables its bulk aggregation (2008), J. Agric. Food Chem., 56, 5120-5128.
[Monterroso 2008] Monterroso, B.; Saiz, J.L.; Garcia, P.; Garcia, J.L.; Menendez, M. Insights into the structure-function relationships of pneumococcal cell wall lysozymes, LytC and Cpl-1 (2008), J. Biol. Chem., 283, 28618-28628.
[Brundige 2008] Brundige, D.R.; Maga, E.A.; Klasing, K.C.; Murray, J.D. Lysozyme transgenic goats milk influences gastrointestinal morphology in young pigs (2008), J. Nutr., 138, 921-926.
[Chaudhary 2009] Chaudhary, N.; Nagaraj, R. Hen lysozyme amyloid fibrils induce aggregation of erythrocytes and lipid vesicles (2009), Mol. Cell. Biochem., 328, 209-215.
[Niu 2010] Niu, S.; Luo, M.; Huang, A.; Yin, Y.; Wang, D. Purification, crystallization and preliminary X-ray studies of the putative lysozyme SP0987 from Streptococcus pneumoniae (2010), Acta Crystallogr. Sect. F, 66, 286-288.
[Wang 2009b] Wang, G.; Dong, X.; Sun, Y. The role of disulfide bond formation in the conformational folding kinetics of denatured/reduced lysozyme (2009), Biochem. Eng. J., 46, 7-11.
[Matsuoka 2009] Matsuoka, T.; Hamada, H.; Matsumoto, K.; Shiraki, K. Indispensable structure of solution additives to prevent inactivation of lysozyme for heating and refolding (2009), Biotechnol. Prog., 25, 1515-1524.
[Martinez-Fleites 2009] Martinez-Fleites, C.; Korczynska, J.E.; Davies, G.J.; Cope, M.J.; Turkenburg, J.P.; Taylor, E.J. The crystal structure of a family GH25 lysozyme from Bacillus anthracis implies a neighboring-group catalytic mechanism with retention of anomeric configuration (2009), Carbohydr. Res., 344, 1753-1757.
[Helland 2009] Helland, R.; Larsen, R.L.; Finstad, S.; Kyomuhendo, P.; Larsen, A.N. Crystal structures of g-type lysozyme from Atlantic cod shed new light on substrate binding and the catalytic mechanism (2009), Cell. Mol. Life Sci., 66, 2585-2598.
[Van Herreweghe 2010] Van Herreweghe, J.M.; Vanderkelen, L.; Callewaert, L.; Aertsen, A.; Compernolle, G.; Declerck, P.J.; Michiels, C.W. Lysozyme inhibitor conferring bacterial tolerance to invertebrate type lysozyme (2010), Cell. Mol. Life Sci., 67, 1177-1188.
[Kajla 2010] Kajla, M.K.; Andreeva, O.; Gilbreath, T.M.; Paskewitz, S.M. Characterization of expression, activity and role in antibacterial immunity of Anopheles gambiae lysozyme c-1 (2010), Comp. Biochem. Physiol. B, 155, 201-209.
[Zhao 2010] Zhao, J.; Qiu, L.; Ning, X.; Chen, A.; Wu, H.; Li, C. Cloning and characterization of an invertebrate type lysozyme from Venerupis philippinarum (2010), Comp. Biochem. Physiol. B, 156, 56-60.
[Raccosta 2010] Raccosta, S.; Manno, M.; Bulone, D.; Giacomazza, D.; Militello, V.; Martorana, V.; Biagio, P. Irreversible gelation of thermally unfolded proteins: structural and mechanical properties of lysozyme aggregates (2010), Eur. Biophys. J., 39, 1007-1017.
[Wolman 2010] Wolman, F.; Copello, G.; Mebert, A.; Targovnik, A.; Miranda, M.; Navarro del Canizo, A.; Diaz, L.; Cascone, O. Egg white lysozyme purification with a chitin-silica-based affinity chromatographic matrix (2010), Eur. Food Res. Technol., 231, 181-188.
[da Silva Freitas 2010] da Silva Freitas, D.; Abrahao-Neto, J. Biochemical and biophysical characterization of lysozyme modified by PEGylation (2010), Int. J. Pharm., 392, 111-117.
[Ganguli 2009] Ganguli, S.; Yoshimoto, K.; Tomita, S.; Sakuma, H.; Matsuoka, T.; Shiraki, K.; Nagasaki, Y. Regulation of lysozyme activity based on thermotolerant protein/smart polymer complex formation (2009), J. Am. Chem. Soc., 131, 6549-6553.
[Subbaraman 2010] Subbaraman, L.N.; Jones, L. Kinetics of lysozyme activity recovered from conventional and silicone hydrogel contact lens materials (2010), J. Biomat. Sci. Polym. Ed., 21, 343-358.
[Cong 2009] Cong, L.; Yang, X.; Wang, X.; Tada, M.; Lu, M.; Liu, H.; Zhu, B. Characterization of an i-type lysozyme gene from the sea cucumber Stichopus japonicus, and enzymatic and nonenzymatic antimicrobial activities of its recombinant protein (2009), J. Biosci. Bioeng., 107, 583-588.
[Chakraborti 2010] Chakraborti, S.; Chatterjee, T.; Joshi, P.; Poddar, A.; Bhattacharyya, B.; Singh, S.P.; Gupta, V.; Chakrabarti, P. Structure and activity of lysozyme on binding to ZnO nanoparticles (2010), Langmuir, 26, 3506-3513.
[Mai 2009] Mai, W.; Hu, C. Molecular cloning, characterization, expression and antibacterial analysis of a lysozyme homologue from Fenneropenaeus merguiensis (2009), Mol. Biol. Rep., 36, 1587-1595.
[Byrne 2010] Byrne, N.; Angell, C.A. The solubility of hen lysozyme in ethylammonium nitrate/H2O mixtures and a novel approach to protein crystallization (2010), Molecules, 15, 793-803.
[Casaite 2009] Casaite, V.; Bruzyte, S.; Bukauskas, V.; Setkus, A.; Morozova-Roche, L.A.; Meskys, R. Expression and purification of active recombinant equine lysozyme in Escherichia coli (2009), Protein Eng. Des. Sel., 22, 649-654.
[Ansari 2010] Ansari, M.A.; Zubair, S.; Atif, S.M.; Kashif, M.; Khan, N.; Rehan, M.; Anwar, T.; Iqbal, A.; Owais, M. Identification and characterization of molten globule-like state of hen egg-white lysozyme in presence of salts under alkaline conditions (2010), Protein Pept. Lett., 17, 11-17.
[Cancado 2010] Cancado, F.C.; Barbosa, J.A.; Marana, S.R. Role of the triad N46, S106 and T107 and the surface charges in the determination of the acidic pH optimum of digestive lysozymes from Musca domestica (2010), Comp. Biochem. Physiol. B, 155, 387-395.
[Kyomuhendo 2010] Kyomuhendo, P.; Myrnes, B.; Brandsdal, B.O.; Smalas, A.O.; Nilsen, I.W.; Helland, R. Thermodynamics and structure of a salmon cold active goose-type lysozyme (2010), Comp. Biochem. Physiol. B, 156, 254-263.
[Moghadam 2011] Moghadam, T.T.; Ranjbar, B.; Khajeh, K.; Etezad, S.M.; Khalifeh, K.; Ganjalikhany, M.R. Interaction of lysozyme with gold nanorods: conformation and activity investigations (2011), Int. J. Biol. Macromol., 49, 629-636.
[Huang 2011] Huang, P.; Li, W.S.; Xie, J.; Yang, X.M.; Jiang, D.K.; Jiang, S.; Yu, L. Characterization and expression of HLysG2, a basic goose-type lysozyme from the human eye and testis (2011), Mol. Immunol., 48, 524-531.
[Yang 2011] Yang, B.; Wang, J.; Tang, B.; Liu, Y.; Guo, C.; Yang, P.; Yu, T.; Li, R.; Zhao, J.; Zhang, L.; Dai, Y.; Li, N. Characterization of bioactive recombinant human lysozyme expressed in milk of cloned transgenic cattle (2011), PLoS ONE, 6, e17593.
[Evran 2010] Evran, S.; Yasa, I.; Telefoncu, A. Modification of lysozyme with oleoyl chloride for broadening the antimicrobial specificity (2010), Prep. Biochem. Biotechnol., 40, 316-325.
[Liburdi 2012] Liburdi, K.; Straniero, R.; Benucci, I.; Vittoria Garzillo, A.M.; Esti, M. Lysozyme immobilized on micro-sized magnetic particles: kinetic parameters at wine pH (2012), Appl. Biochem. Biotechnol., 166, 1736-1746.
[Dang 2013] Dang, L.P.; Fang, W.Z.; Li, Y.; Wang, Q.; Xiao, H.Z.; Wang, Z.Z. Ionic liquid-induced structural and activity changes in hen egg white lysozyme (2013), Appl. Biochem. Biotechnol., 169, 290-300.
[Baskova 2012] Baskova, I.; Kharitonova, O.; Zavalova, L. Lysozyme activity of the salivary gland secretion of the medicinal leeches H. verbana, H. medicinalis, and H. orientalis (2012), Biochemistry (Moscow), 6, 138-143.
[Kawamura 2012] Kawamura, S.; Toshima, G.; Chijiiwa, Y.; Torikata, T.; Araki, T. Amino acid sequence of Egyptian goose egg-white lysozyme and effects of amino acid substitution on the enzymatic activity (2012), Biosci. Biotechnol. Biochem., 76, 691-698.
[Kuwano 2013] Kuwano, Y.; Yoneda, K.; Kawaguchi, Y.; Araki, N.; Araki, T. The complete amino acid sequence and enzymatic properties of an i-type lysozyme isolated from the common orient clam (Meretrix lusoria) (2013), Biosci. Biotechnol. Biochem., 77, 2269-2277.
[Zhang 2012] Zhang, S.; Zhu, D.; Chang, M.; Zhao, Q.; Jiao, R.; Huang, B.; Fu, J.; Liu, Z.; Nie, P. Three goose-type lysozymes in the gastropod Oncomelania hupensis: cDNA sequences and lytic activity of recombinant proteins (2012), Dev. Comp. Immunol., 36, 241-246.
[Myrnes 2013] Myrnes, B.; Seppola, M.; Johansen, A.; Overb?, K.; Callewaert, L.; Vanderkelen, L.; Michiels, C.W.; Nilsen, I.W. Enzyme characterisation and gene expression profiling of Atlantic salmon chicken- and goose-type lysozymes (2013), Dev. Comp. Immunol., 40, 11-19.
[Bathige 2013] Bathige, S.D.; Umasuthan, N.; Kasthuri, S.R.; Whang, I.; Lim, B.S.; Nam, B.H.; Lee, J. A bifunctional invertebrate-type lysozyme from the disk abalone, Haliotis discus discus: genome organization, transcriptional profiling and biological activities of recombinant protein (2013), Dev. Comp. Immunol., 41, 282-294.
[Ding 2014] Ding, J.; Wang, R.; Yang, F.; Zhao, L.; Qin, Y.; Zhang, G.; Yan, X. Identification and characterization of a novel phage-type like lysozyme from Manila clam, Ruditapes philippinarum (2014), Dev. Comp. Immunol., 47, 81-89.
[Yu 2013] Yu, L.P.; Sun, B.G.; Li, J.; Sun, L. Characterization of a c-type lysozyme of Scophthalmus maximus: expression, activity, and antibacterial effect (2013), Fish Shellfish Immunol., 34, 46-54.
[Pridgeon 2013] Pridgeon, J.W.; Klesius, P.H.; Dominowski, P.J.; Yancey, R.J.; Kievit, M.S. Recombinant goose-type lysozyme in channel catfish: lysozyme activity and efficacy as plasmid DNA immunostimulant against Aeromonas hydrophila infection (2013), Fish Shellfish Immunol., 35, 1309-1319.
[Hinds Vaughan 2013] Hinds Vaughan, N.; Smith, S.L. Isolation and characterization of a c-type lysozyme from the nurse shark (2013), Fish Shellfish Immunol., 35, 1824-1828.
[Guo 2014] Guo, Y.; He, H. Identification and characterization of a goose-type lysozyme from sewage snail Physa acuta (2014), Fish Shellfish Immunol., 39, 321-325.
[Lamppa 2013] Lamppa, J.W.; Tanyos, S.A.; Griswold, K.E. Engineering Escherichia coli for soluble expression and single step purification of active human lysozyme (2013), J. Biotechnol., 164, 1-8.
[Lian 2012] Lian, Z.; Ma, Z.; Wei, J.; Liu, H. Preparation and characterization of immobilized lysozyme and evaluation of its application in edible coatings (2012), Process Biochem., 47, 201-208.
[Pham 2012] Pham, E.; Truong, K. Engineered regulation of lysozyme by the SH3-CB1 binding interaction (2012), Protein Eng. Des. Sel., 25, 307-311.
[Langley 2017] Langley, D.; Crossett, B.; Schofield, P.; Jackson, J.; Zeraati, M.; Maltby, D.; Christie, M.; Burnett, D.; Brink, R.; Goodnow, C.; Christ, D. Structural basis of antigen recognition Crystal structure of duck egg lysozyme (2017), Acta Crystallogr. Sect. D, 73, 910-920 .
[Kurdyumov 2015] Kurdyumov, A.S.; Manuvera, V.A.; Baskova, I.P.; Lazarev, V.N. A comparison of the enzymatic properties of three recombinant isoforms of thrombolytic and antibacterial protein - Destabilase-Lysozyme from medicinal leech (2015), BMC Biochem., 16, 27 .
[Langley 2018] Langley, D.B.; Christ, D. Crystal structure of duck egg lysozyme isoform II (DEL-II) (2018), BMC Struct. Biol., 18, 10 .
[Wang 2018] Wang, Z.Z.; Zhan, L.Q.; Chen, X.X. Two types of lysozymes from the whitefly Bemisia tabaci Molecular characterization and functional diversification (2018), Dev. Comp. Immunol., 81, 252-261 .
[Li 2018] Li, C.; Zhao, Y.; Liu, T.; Huang, J.; Zhang, Q.; Liu, B.; Xiao, S.; Wang, H.; Liu, B.; Wang, J.; Cong, L. The distribution and function characterization of the i type lysozyme from Apostichopus japonicus (2018), Fish Shellfish Immunol., 74, 419-425 .
[Zhang 2018] Zhang, S.; Xu, Q.; Boscari, E.; Du, H.; Qi, Z.; Li, Y.; Huang, J.; Di, J.; Yue, H.; Li, C.; Congiu, L.; Wei, Q. Characterization and expression analysis of g- and c-type lysozymes in Dabrys sturgeon (Acipenser dabryanus) (2018), Fish Shellfish Immunol., 76, 260-265 .
[Cai 2019] Cai, S.; Zhang, Y.; Wu, F.; Wu, R.; Yang, S.; Li, Y.; Xu, Y. Identification and functional characterization of a c-type lysozyme from Fenneropenaeus penicillatus (2019), Fish Shellfish Immunol., 88, 161-169 .
[Wu 2019] Wu, T.; Jiang, Q.; Wu, D.; Hu, Y.; Chen, S.; Ding, T.; Ye, X.; Liu, D.; Chen, J. What is new in lysozyme research and its application in food industry? A review (2019), Food Chem., 274, 698-709 .
[Beckert 2016] Beckert, A.; Wiesner, J.; Schmidtberg, H.; Lehmann, R.; Baumann, A.; Vogel, H.; Vilcinskas, A. Expression and characterization of a recombinant i-type lysozyme from the harlequin ladybird beetle Harmonia axyridis (2016), Insect Mol. Biol., 25, 202-215 .
[Sheng 2016] Sheng, L.; Wang, J.; Huang, M.; Xu, Q.; Ma, M. The changes of secondary structures and properties of lysozyme along with the egg storage (2016), Int. J. Biol. Macromol., 92, 600-606 .
[Elmogy 2015] Elmogy, M.; Bassal, T.T.; Yousef, H.A.; Dorrah, M.A.; Mohamed, A.A.; Duvic, B. Isolation, characterization, kinetics, and enzymatic and nonenzymatic microbicidal activities of a novel c-type lysozyme from plasma of Schistocerca gregaria (Orthoptera Acrididae) (2015), J. Insect Sci., 15, 57 .
[Dai 2015] Dai, W.; Wu, D.; Zhang, M.; Wen, C.; Xie, Y.; Hu, B.; Jian, S.; Zeng, M.; Tao, Z. Molecular cloning and functional characterization of a novel i-type lysozyme in the freshwater mussel Cristaria plicata (2015), Microbiol. Immunol., 59, 744-755 .
[Oliveira Silva 2015] Oliveira Silva, C.; Petersen, S.B.; Pinto Reis, C.; Rijo, P.; Molpeceres, J.; Vorum, H.; Neves-Petersen, M.T. Lysozyme photochemistry as a function of temperature. The protective effect of nanoparticles on lysozyme photostability (2015), PLoS ONE, 10, e0144454 .
[Boura 2017] Boura, E.; Baumlova, A.; Chalupska, D.; Dubankova, A.; Klima, M. Metal ions-binding T4 lysozyme as an intramolecular protein purification tag compatible with X-ray crystallography (2017), Protein Sci., 26, 1116-1123 .